2-deoxy-D-ribose 1-phosphate degradation in Moorella thermoacetica (strain ATCC 39073 / JCM 9320)

Class: Carbohydrate degradation

Sub-pathway: D-glyceraldehyde 3-phosphate and acetaldehyde from 2-deoxy-alpha-D-ribose 1-phosphate
Step 1 of 2: Phosphopentomutase, gene deoB (Moth_1500), UniProt Q2RID0, EC 5.4.2.7
  2-deoxy-alpha-D-ribose 1-phosphate = 2-deoxy-D-ribose 5-phosphate [RHEA:27658]
  alpha-D-ribose 1-phosphate = D-ribose 5-phosphate [RHEA:18793]
  Cofactors: Mn(2+)
  Location: Cytoplasm
  Evidence for the pathway: by sequence model
